Reaction: oxaloacetate(2-) (CHEBI:16452) + ATP(4-) (CHEBI:30616) => ADP(3-) (CHEBI:456216) + carbon dioxide (CHEBI:16526) + phosphonatoenolpyruvate (CHEBI:58702)

Mechanism proposal 1 (rating 3 of 3): The substrate undergoes decarboxylation, resulting in the formation of an enol intermediate, stabilised by positively charged residues. The oxyanion formed attacks the gamma phosphate of ATP in a nucleophilic substitution, giving the products of ADP and phosphoenolpyruvate.
Step 1. The substrate undergoes decarboxylation, resulting in the formation of a enol-intermediate
Step 2. The oxyanion formed attacks the gamma phosphate of ATP in a nucleophilic substitution reaction resulting in ADP and phosphoenolpyruvate.
Chemical components: unimolecular elimination by the conjugate base, decarboxylation, bimolecular nucleophilic substitution
References: (PMID:9139042); (PMID:6986370); (PMID:8599762); (PMID:23127136); (PMID:20524049); (PMID:18996167); (PMID:9048893); doi:10.1016/s0014-5793(01)02158-5; (PMID:14987800); doi:10.1016/s1570-9639(02)00400-4; (PMID:15358051); (PMID:16469427); (PMID:17195942); (PMID:20211682); (PMID:16330239); (PMID:11724534); (PMID:8609605); (PMID:17475535); (PMID:9406547)

Catalytic residues:
- Asp269 (Asp269 in PDB 1aq2 chain A, CATH 3.90.228.20): metal ligand
- Arg333 (Arg333 in PDB 1aq2 chain A, CATH 2.170.8.10): electrostatic stabiliser, hydrogen bond donor
- His232 (His232 in PDB 1aq2 chain A, CATH 3.90.228.20): electrostatic stabiliser, hydrogen bond donor, metal ligand
- Lys254 (Lys254 in PDB 1aq2 chain A, CATH 3.90.228.20): electrostatic stabiliser, hydrogen bond donor
- Lys213 (Lys213 in PDB 1aq2 chain A, CATH 3.40.449.10): metal ligand
- Ser250 (Ser250 in PDB 1aq2 chain A, CATH 3.90.228.20): steric role
- Arg65 (Arg65 in PDB 1aq2 chain A): electrostatic stabiliser, increase electrophilicity
- Thr255 (Thr255 in PDB 1aq2 chain A, CATH 3.90.228.20): metal ligand

The enzyme is phosphoenolpyruvate carboxykinase (ATP) (EC 4.1.1.49), M-CSA entry 51. Reference protein: pckA (P22259) of Escherichia coli (strain K12).
Phosphoenolpyruvate carboxykinase (PEPCK) catalyses first committed (rate-limiting) step in hepatic gluconeogenesis, namely the reversible decarboxylation of oxaloacetate to phosphoenolpyruvate (PEP) and carbon dioxide. This reaction can occur using either ATP or GTP as a source of the phosphate. The ATP-utilising (EC:4.1.1.49, represented here) and GTP-utilising (EC:4.1.1.32) enzymes form two divergent subfamilies, which have little sequence similarity but which retain conserved active site residues. The reaction requires two divalent cations for activity, usually magnesium and manganese. One cation interacts with the enzyme at metal binding site 1 to elicit activation, while the second cation interacts at metal binding site 2 to serve as a metal-nucleotide substrate. In bacteria, fungi and plants, PEPCK is involved in the glyoxylate bypass, an alternative to the tricarboxylic acid cycle. PEPCK consists of an N-terminal and a catalytic C-terminal domain, with the active site and metal ions located in a cleft between them. Both domains have an alpha/beta topology that is partly similar to one another [PMID:15023367, PMID:8609605]. Substrate binding causes PEPCK to undergo a conformational change, which accelerates catalysis by forcing bulk solvent molecules out of the active site [PMID:15890557]. PCK uses an alpha/beta/alpha motif for nucleotide binding, this motif differing from other kinase domains.
